Curated chemical-gene interactions, Comparative Toxicogenomics Database
Organism: Homo sapiens

The compound results in increased expression of mRNA:
- ABCA1, BHLHE40, CDKN1A, DNAJB9, DUSP1, EGR1, FOS, FOSB, GDF15, GEM, HERPUD1, HMGCR, HMGCS1, HMOX1, HSPA1A, HSPA1B, IDI1, INSIG1, LDLR, LURAP1L, MSMO1, NPC1, PPP1R15A, SCD, SLC3A2, SQLE, TSC22D3 (PMID 27137931)

The compound results in decreased expression of mRNA:
- CADPS (PMID 27137931)

Compound: NSC305787 (MeSH C570896)
